Pathway: protein ubiquitination
Organism: Aspergillus terreus (strain NIH 2624 / FGSC A1156)

Class: Protein modification

Member: Probable E3 ubiquitin-protein ligase hulA, gene hulA, UniProt Q0CCL1, EC 2.3.2.26
  S-ubiquitinyl-[E2 ubiquitin-conjugating enzyme]-L-cysteine + [acceptor protein]-L-lysine = [E2 ubiquitin-conjugating enzyme]-L-cysteine + N(6)-ubiquitinyl-[acceptor protein]-L-lysine.
  Location: Cytoplasm
Member: Probable E3 ubiquitin ligase complex SCF subunit sconB, gene sconB, UniProt Q0CY32
  Function: Component of the SCF(sconB) E3 ubiquitin ligase complex involved in the regulation of sulfur metabolite repression, probably by mediating the inactivation or degradation of the metR transcription factor.
Member: E3 ubiquitin ligase complex SCF subunit sconC, gene sconC, UniProt Q0CA59
  Function: Essential component of the SCF (SKP1-CUL1-F-box protein) E3 ubiquitin ligase complexes, which mediate the ubiquitination and subsequent proteasomal degradation of target proteins. Controls sulfur metabolite repression, probably by mediating the inactivation or degradation of the metR transcription factor (By similarity).
